OptFlux repository model iMH805_775: Folate Metabolism
Organism: Saccharomyces cerevisiae
29 reactions.

reaction | equation | compartment | EC | gene rule | PMID
4-amino-4-deoxychorismate synthase | chorismate + L-Glutamine ⇌ 4-amino-4-deoxychorismate + L-Glutamate | cytoplasm | 2.6.1.85 | - | -
dihydrofolate synthase | ATP + Dihydropteroate + L-Glutamate ⇌ ADP + 7,8-Dihydrofolate + H+ + Phosphate | cytoplasm | 6.3.2.17 | - | 11731153
dihydrofolate reductase | 7,8-Dihydrofolate + H+ + NADPH ⇌ NADP+ + 5,6,7,8-Tetrahydrofolate | cytoplasm | 1.5.1.3 | - | -
formate-tetrahydrofolate ligase | ATP + Formate + 5,6,7,8-Tetrahydrofolate ⇌ 10-Formyltetrahydrofolate + ADP + Phosphate | cytoplasm | 1.5.1.5 | - | -
5-Formyltetrahydrofolate:10-Formyltetrahydrofolate isomerase | 5-Formyltetrahydrofolate + ATP + H2O ⇌ 10-Formyltetrahydrofolate + ADP + H+ + Phosphate | cytoplasm | - | - | -
methenyltetrahydrofolate cyclohydrolase | H2O + 5,10-Methenyltetrahydrofolate ⇌ 10-Formyltetrahydrofolate + H+ | cytoplasm | 1.5.1.5 | - | -
Tetrahydrofolate:L-glutamate gamma-ligase (ADP-forming) | ATP + L-Glutamate + 5,6,7,8-Tetrahydrofolate ⇌ ADP + H+ + Phosphate + Tetrahydrofolyl-[Glu](2) | cytoplasm | 6.3.2.17 | - | 10799479
4-aminobenzoate synthase | 4-amino-4-deoxychorismate ⇌ 4-Aminobenzoate + H+ + Pyruvate | cytoplasm | 4.1.3.38 | - | -
aspartate oxidase | L-Aspartate [cytoplasm] + FAD [mitochondrion] ⇌ H+ [cytoplasm] + Iminoaspartate [cytoplasm] + FADH2 [mitochondrion] | several | - | - | -
quinolinate synthase | Dihydroxyacetone phosphate + Iminoaspartate ⇌ 2 H2O + Phosphate + Quinolinate | cytoplasm | - | - | -
dihydrofolate reductase, mitochondrial | 7,8-Dihydrofolate + H+ + NADPH ⇌ NADP+ + 5,6,7,8-Tetrahydrofolate | mitochondrion | 1.5.1.3 | - | -
formate-tetrahydrofolate ligase, mitochondrial | ATP + Formate + 5,6,7,8-Tetrahydrofolate ⇌ 10-Formyltetrahydrofolate + ADP + Phosphate | mitochondrion | 1.5.1.5 | - | -
methenyltetrahydrifikate cyclohydrolase, mitochondrial | H2O + 5,10-Methenyltetrahydrofolate ⇌ 10-Formyltetrahydrofolate + H+ | mitochondrion | 1.5.1.5 | - | -
dihydroneopterin aldolase | Dihydroneopterin ⇌ 2-Amino-4-hydroxy-6-hydroxymethyl-7,8-dihydropteridine + Glycolaldehyde + H+ | mitochondrion | 4.1.2.25 | - | -
dihydropteroate synthase, mitochondrial | 2-Amino-4-hydroxy-6-hydroxymethyl-7,8-dihydropteridine + 4-Aminobenzoate ⇌ Dihydropteroate + H2O | mitochondrion | 4.1.2.25 | - | -
dihydropteroate synthase, mitochondrial | 2-Amino-4-hydroxy-6-hydroxymethyl-7,8-dihydropteridine diphosphate + 4-Aminobenzoate ⇌ Dihydropteroate + Diphosphate | mitochondrion | 4.1.2.25 | - | -
2-amino-4-hydroxy-6-hydroxymethyldihydropteridine diphosphokinase, mitochondrial | 2-Amino-4-hydroxy-6-hydroxymethyl-7,8-dihydropteridine + ATP ⇌ 2-Amino-4-hydroxy-6-hydroxymethyl-7,8-dihydropteridine diphosphate + AMP + H+ | mitochondrion | 4.1.2.25 | - | -
5-formethyltetrahydrofolate cyclo-ligase | 5-Formyltetrahydrofolate + ATP ⇌ ADP + 5,10-Methenyltetrahydrofolate + Phosphate | cytoplasm | 6.3.3.2 | - | -
methylenetetrahydrofolate dehydrogenase (NADP) | 5,10-Methylenetetrahydrofolate + NADP+ ⇌ 5,10-Methenyltetrahydrofolate + NADPH | cytoplasm | 1.5.1.5 | - | -
methylenetetrahydrofolate dehydrogenase (NAD) | 5,10-Methylenetetrahydrofolate + NAD+ ⇌ 5,10-Methenyltetrahydrofolate + NADH | cytoplasm | 1.5.1.15 | - | -
GTP cyclohydrolase I | GTP + H2O ⇌ 2-Amino-4-hydroxy-6-(erythro-1,2,3-trihydroxypropyl)dihydropteridine triphosphate + Formate + H+ | cytoplasm | 3.5.4.16 | - | -
alkaline phosphatase (Dihydroneopterin) | 2-Amino-4-hydroxy-6-(erythro-1,2,3-trihydroxypropyl)dihydropteridine triphosphate + 3 H2O ⇌ Dihydroneopterin + 2 H+ + 3 Phosphate | cytoplasm | 3.1.3.1 | - | -
Dihydroneopterin monophosphate dephosphorylase | Dihydroneopterin monophosphate + H2O ⇌ Dihydroneopterin + Phosphate | cytoplasm | 3.6.3.16 | - | -
Dihydroneopterin triphosphate pyrophosphatase | 2-Amino-4-hydroxy-6-(erythro-1,2,3-trihydroxypropyl)dihydropteridine triphosphate + H2O ⇌ Dihydroneopterin monophosphate + H+ + Diphosphate | cytoplasm | - | - | -
methylenetetrahydrofolate dehydrogenase (NADP), mitochondrial | 5,10-Methylenetetrahydrofolate + NADP+ ⇌ 5,10-Methenyltetrahydrofolate + NADPH | mitochondrion | 1.5.1.5 | - | -
5-formethyltetrahydrofolate cyclo-ligase, mitochondrial | 5-Formyltetrahydrofolate + ATP ⇌ ADP + 5,10-Methenyltetrahydrofolate + Phosphate | mitochondrion | - | - | -
tetrahydrofolate aminomethyltransferase, mitochondrial | H2O + 5,10-Methenyltetrahydrofolate ⇌ 5-Formyltetrahydrofolate + H+ | mitochondrion | 1.4.4.2 | - | -
5,10-methylenetetrahydrofolatereductase (NADPH) | 2 H+ + 5,10-Methylenetetrahydrofolate + NADPH ⇌ 5-Methyltetrahydrofolate + NADP+ | cytoplasm | 1.5.1.20 | - | -
5,10-methylenetetrahydrofolatereductase (NADPH) | 2 H+ + 5,10-Methylenetetrahydrofolate + NADPH ⇌ 5-Methyltetrahydrofolate + NADP+ | cytoplasm | 1.5.1.20 | - | -